MNXR135020: quinone reductase

Reaction: NADH + menaquinone-7 = menaquinol-7 + NAD(+)
Not balanced or not checked.
Compounds:
- NADH (MNXM10; chebi:57945), C21H27N7O14P2, charge -2, SMILES NC(=O)C1=CN([C@@H]2O[C@H](COP(=O)([O-])OP(=O)([O-])OC[C@H]3O[C@@H](N4C=NC5=C4N=CN=C5N)[C@H](O)[C@@H]3O)[C@@H](O)[C@H]2O)C=CC1
- menaquinone-7 (MNXM12236; chebi:44245), C46H64O2, charge 0, SMILES CC(C)=CCC/C(C)=C/CC/C(C)=C/CC/C(C)=C/CC/C(C)=C/CC/C(C)=C/CC/C(C)=C/CC1=C(C)C(=O)C2=CC=CC=C2C1=O
- menaquinol-7 (named as in the source reaction)
- NAD(+) (MNXM8; chebi:57540), C21H26N7O14P2, charge -1, SMILES NC(=O)C1=CC=C[N+]([C@@H]2O[C@H](COP(=O)([O-])OP(=O)([O-])OC[C@H]3O[C@@H](N4C=NC5=C4N=CN=C5N)[C@H](O)[C@@H]3O)[C@@H](O)[C@H]2O)=C1
EC numbers: 1.6.5.2 (NAD(P)H dehydrogenase (quinone)); 1.6.5.3 (Transferred entry: 7.1.1.2)

The same reaction in each source database:
- ModelSEED rxn05747 (quinone reductase; DT-diaphorase; NAD(P)H dehydrogenase; NAD(P)H dehydrogenase (quinone); NAD(P)H menadione reductase; NAD(P)H-quinone dehydrogenase; NAD(P)H-quinone oxidoreductase; NAD(P)H2 dehydrogenase (quinone); NAD(P)H: (quinone-acceptor)oxidoreductase; NAD(P)H: menadione oxidoreductase; NAD(P)H:(quinone-acceptor) oxidoreductase; NAD(P)H:quinone oxidoreductase; NADH dehydrogenase (Menaquinone 7 & cpd00418 proton); NADH dehydrogenase (Menaquinone 7 & no proton); NADH-menadione reductase; NQO1; NQOR-RXN.c.metaexp.CPD-12125_CPD-9718_NAD_NADH; QR1; dehydrogenase, reduced nicotinamide adenine dinucleotide (phosphate, quinone); diaphorase; flavoprotein NAD(P)H-quinone reductase; menadione oxidoreductase; menadione reductase; naphthoquinone reductase; p-benzoquinone reductase; phylloquinone reductase; reduced NAD(P)H dehydrogenase; reduced nicotinamide-adenine dinucleotide (phosphate) dehydrogenase; viologen accepting pyridine nucleotide oxidoreductase; vitamin K reductase; vitamin-K reductase): NADH + H+ + Menaquinone 7 = NAD + mql7
